4-propylphenol
Homo sapiens, Comparative Toxicogenomics Database, MeSH C099327

4-propylphenol results in decreased activity of protein:
- GSTA1, GSTM1, GSTP1 (PMID 8620581)

4-propylphenol binds to protein:
- ESR1 (PMID 19913605)

4-propylphenol results in increased activity of protein:
- ESR1 (PMID 18028983)
